# PPAT
Organism: Homo sapiens
Identifier: Q06203
Protein name: Amidophosphoribosyltransferase

Regulation collected from pathway and interaction resources:
1. AKT1 (RAC-alpha serine/threonine-protein kinase) acts on PPAT [PhosphoSite; PMID 30964683]
2. MYC (Myc proto-oncogene protein) induces transcription of PPAT [DoRothEA-A, ENCODE-proximal, HTRI, HTRIdb, Pavlidis2021, RegNetwork, SIGNOR, TFactS, TRED, DoRothEA confidence A; PMID 12695333, 14519204, 18628958]
3. NFE2L2 (Nuclear factor erythroid 2-related factor 2) induces transcription of PPAT [SIGNOR; PMID 22789539]
4. Transcription factors without a cited paper, each regulates transcription of PPAT: E2F1 [ReMap, RegNetwork, TRED, DoRothEA confidence B]
5. Small molecules without a cited paper, each acts on PPAT: 667490 [CancerDrugsDB]
6. Phosphorylation at Thr397 by AKT1 [PhosphoSite]

Intercellular roles and location: intracellular, receptor
SIGNOR pathways: Nucleotide Biosynthesis